Reaction: H(+) + 24,25-dihydrolanosterol + O2 + NADPH = NADP(+) + 32-hydroxy-24,25-dihydrolanosterol + H2O
Mass and charge balanced.

The same reaction in each source database:
- BiGG: H2O H2O + Nicotinamide adenine dinucleotide phosphate + 4,4-Dimethyl-14Alpha-Hydroxymethyl-5Alpha-Cholest-8-En-3Beta-Ol = H+ + Nicotinamide adenine dinucleotide phosphate - reduced + O2 O2 + 24,25-Dihydrolanosterol
- ModelSEED: NADPH + O2 + H+ + 24,25-Dihydrolanosterol = H2O + NADP + 4,4-dimethyl-14alpha-hydroxymethyl-5alpha-cholesta-8-en-3beta-ol
- VMH: O2 + h + Nicotinamide adenine dinucleotide phosphate - reduced + 24,25-Dihydrolanosterol => Water + Nicotinamide adenine dinucleotide phosphate + 4,4-Dimethyl-14Alpha-Hydroxymethyl-5Alpha-Cholest-8-En-3Beta-Ol

Names: Sterol 14Alpha-Demethylase; RXN66-11.c; RXN66-11.r
EC numbers: 1.14.13.70 (Transferred entry: 1.14.14.154)
Source identifiers: BiGG HMR_1536, ModelSEED rxn26782, ModelSEED rxn26783, VMH HMR_1536
MetaNetX MNXR177897
